Automatic matches of the figure's words to Homo sapiens gene names (unchecked): RORA, NCOR1, HDAC3, GSK3B, HDAC1, ZNHIT1

Caption: Heme-dependent repression and degradation of Rev-erbα/β. One mode of Rev-erbα/β repression is through competition with RORα for binding to its response element (ROR-RE) within the promoters of target genes. Rev-erbs can bind as monomers and homodimers to Rev-REs, although recent studies suggest that they may also form heterodimers (, , ). Although Fe3+-heme binds to Rev-erbβ with high affinity (Kd ≤0.1 nM), redox processes that cause dissociation of the Fe3+-heme axial thiolate ligand (including thiol-disulfide interconversion and Fe3+- to Fe2+-heme reduction) cause Kd to increase to ≥14 nM (). Since the concentration of RH in the nucleus is ≤2.5 nM (), loss of the HRM heme axial thiolate would cause dissociation of heme. Coimmunoprecipitation studies show that the NCoR1-HDAC3 complex has a high affinity for heme-bound Rev-erbα/β (, ); once bound, the complex leads to target gene repression via histone deacetylation. Additional regulators of Rev-erbβ repressor activity have been identified, including Tip60, an acetyl transferase, HDAC1, a histone deacetylase, and ZNHIT-1, a zinc-finger containing protein; GSK3β has also been shown to regulate the stability of the α-isoform (see main text for references); whether heme plays a role in regulating interactions of these proteins with Rev-erbs is unknown. Gaseous signaling molecules, NO and CO may also regulate the repressor function of Rev-erbs by binding to heme; however, additional studies are required to support this hypothesis. Although heme facilitates interaction of NCoR1 with Rev-erbs, it also appears to promote proteasomal degradation of both isoforms through a ubiquitin-dependent pathway involving E3-ligases Arf-bp1 and Myc-bp2. CO, carbon monoxide; HDAC1, histone deacetylase 1; NO, nitric oxide; RH, regulatory heme; RORα, RAR-related orphan receptor α.
Paper: Redox Regulation of Heme Oxygenase-2 and the Transcription Factor, Rev-Erb, Through Heme Regulatory Motifs. Angela S. Fleischhacker, et al. Antioxid Redox Signal. 2018 Dec 20;29(18):1841-1857. PMC6217750, FIG. 4.
Pathway figure: Redox Regulation of Heme Oxygenase-2 and the Transcription Factor, Rev-Erb, Through Heme Regulatory Motifs
